Candidate Homo sapiens genes, from OCR of the figure and alias matching: VCAM1, CCL2, RELA, MSC

Caption: Crosstalk between leukemia cell and BM MSCs. LSC/leukemia cells remain dependent on signals from the BM niche for survival, proliferation, and as a sanctuary for resistance to chemotherapeutic agents. LSC engraftment and proliferation in BM induced the stromal microenvironment to create a malignant niche. Leukemic cell-induced pro-survival, growth-stimulatory signals change in MSC that mimic an inflammatory response, and potentially contribute to LSC therapy resistance. Gene set enrichment analysis (GSEA) identified activation of NF-кB as a potential cause of pro-inflammatory signaling pathway changes induced by leukemia cells in MSC.
Paper: Bone marrow niche-mediated survival of leukemia stem cells in acute myeloid leukemia: Yin and Yang. Hong-Sheng Zhou, et al. Cancer Biol Med. 2016 Jun;13(2):248-259. PMC4944541, F2
Pathway figure: Crosstalk between leukemia cell and BM MSCs
